# 3-dehydro-L-gulonate:NAD+ 2-oxidoreductase
KEGG reaction R02637

Equation
3-Dehydro-L-gulonate + NAD+ <=> (4R,5S)-4,5,6-Trihydroxy-2,3-dioxohexanoate + NADH + H+

Compounds
- NAD+ (C00003, C21H28N7O14P2)
- NADH (C00004, C21H29N7O14P2)
- H+ (C00080, H)
- 3-Dehydro-L-gulonate (C00618, C6H10O7)
- (4R,5S)-4,5,6-Trihydroxy-2,3-dioxohexanoate (C04575, C6H8O7)

Substrate-product pairs
- NAD+ / NADH (RC00001)
- 3-Dehydro-L-gulonate / (4R,5S)-4,5,6-Trihydroxy-2,3-dioxohexanoate (RC00238)

Pathways
- Pentose and glucuronate interconversions (map00040)
- Ascorbate and aldarate metabolism (map00053)
- Metabolic pathways (map01100)

Enzymes
- 3-dehydro-L-gulonate 2-dehydrogenase (EC 1.1.1.130)

Orthologs
- 3-dehydro-L-gulonate 2-dehydrogenase (dlgD, K08092): E. coli yiaK

Comment
- NADP+ (see R02639)

Cross-references
- RHEA: 21927
